Operon: ydhU/2->ydhU/1 operon
Species: Bacillus subtilis 168
Database: SubtiWiki

Genes in order:
1. ydhU/2 (BSU_05899): unknown
2. ydhU/1 (BSU_05890): unknown

Repressed by: fur
